Relations of Homo sapiens NUP153-AS1 in Comparative Toxicogenomics Database, through Pathway Commons

NUP153-AS1 is affected by aristolochic acid A [PMID 33212167].